scpA (Methylmalonyl-CoA mutase, P27253), Escherichia coli K-12

Lipid metabolism enzyme curated in SwissLipids (SLP:000001257). Curated reactions: 1.

1. (R)-methylmalonyl-CoA => succinyl-CoA (RHEA:22889)